Caption: (A) Carbazole-catabolic pathway in Pseudomonas strains harboring pCAR1.1 or pCAR1.2. The conversions indicated by solid arrows are catalyzed by plasmid-borne Car and Ant enzymes (), whereas those indicated by dashed arrows are catalyzed by enzymes encoded on the host chromosome. The enzyme designations are as follows: CarAaAcAd, carbazole 1,9a-dioxygenase; CarBaBb, 2′-aminobiphenyl-2,3-diol 1,2-dioxygenase; CarC, 2-hydroxy-6-oxo-6-(2′-aminophenyl)-hexa-2,4-dienoic acid hydrolase; CarD, 2-hydroxypenta-2,4-dienoate hydratase; CarE, 4-hydroxy-2-oxovalerate aldolase; CarF, acetaldehyde dehydrogenase (acylating); and AntABC, anthranilate 1,2-dioxygenase. TCA, tricarboxylic acid. (B) Genetic organization of the car and ant clusters on pCAR1.1 or pCAR1.2. Black, gray, and white pentagons indicate regulatory genes, catabolic genes, and other ORFs, respectively. The ORF numbers are indicated below. The white boxes indicate four homologous ISs (three copies of ISPre1 and a single copy of ISPre2). ISPre1 contains tnpA1, and the 5′ region of ORF9 (shown in gray) is the transposed region of ISPre1 that contains tnpA2 and the 5′ region of antA (). The solid and dashed arrows indicate the induced and constitutive transcripts originating from Pant and PcarAa, respectively (, ). Pant is regulated by the AraC-XylS family activator AntR in the presence of anthranilate. The black bars under the gene cluster indicate the regions amplified by PCR (upper) and qRT-PCR (lower).
Paper: Carbazole-Degradative IncP-7 Plasmid pCAR1.2 Is Structurally Unstable in Pseudomonas fluorescens Pf0-1, Which Accumulates Catechol, the Intermediate of the Carbazole Degradation Pathway  . Yurika Takahashi, et al. Appl Environ Microbiol. 2009 Jun;75(12):3920-3929. PMC2698365, F1
Pathway figure: Carbazole-catabolic pathway in Pseudomonas strains harboring pCAR1.1 or pCAR1.2
